EC 3.1.3.41: 4-nitrophenylphosphatase (BRENDA)
Reaction: 4-nitrophenyl phosphate + H2O = 4-nitrophenol + phosphate
Class: Hydrolases > Acting on ester bonds > Phosphoric-monoester hydrolases
Synonyms: p-nitrophenylphosphatase, para-nitrophenyl phosphatase, PNPPase, p-nitrophenyl phosphatase, pNPP, K+-phosphatase, PHO13, K+-p-nitrophenyl phosphatase, K+pNPPase, p-NPPase, TpNPPase
BRENDA pathways: degradation of aromatic, nitrogen containing compounds
KEGG pathways: Aminobenzoate degradation; Microbial metabolism in diverse environments

Protein in Rattus norvegicus: male Wistar rats [Alves 2005]; studied in [Durfinova 2009, Conto 2012]
Natural substrates and products in Rattus norvegicus: 4-nitrophenyl phosphate + H2O -> 4-nitrophenol + phosphate (high and low rearing subgroups of rats selected in the open field differ in the activity of K+-stimulated p-nitrophenylphosphatase in the hippocampus, overview) [Alves 2005]; 4-nitrophenyl phosphate + H2O -> 4-nitrophenol + phosphate [Conto 2012]
Substrates and products in Rattus norvegicus: 4-nitrophenyl phosphate + H2O -> 4-nitrophenol + phosphate [Alves 2005, Durfinova 2009]; the rat Na+/K+-ATPase shows 4-nitrophenyl phosphatase activity [Alves 2005]
Metals and ions in Rattus norvegicus: K+ (stimulates the 4-nitrophenyl phosphatase activity of the Na+/K+-ATPase) [Alves 2005]; Mg2+ [Alves 2005]; K+ (dependent) [Durfinova 2009]; Mg2+ (dependent) [Durfinova 2009]; K+ (required) [Conto 2012]; Mg2+ (required) [Conto 2012]
Activators (+) in Rattus norvegicus: not influenced by glutamate, alpha-amino-3-hydroxy-5-methyl-isoxazole-4-propionic acid, kainite, or N-methyl-D-aspartate [Conto 2012]
Specific activity in Rattus norvegicus: 0.127-175 µmol/min/mg (4-nitrophenyl phosphatase activity in different brain regions of high and low rearing subgroups of rats, overview) [Alves 2005]; 0.034 µmol/min/mg (enzyme isolated from brain, at 37°C) [Durfinova 2009]
Localisation in Rattus norvegicus: synaptosome [Alves 2005]
Source tissue in Rattus norvegicus: amygdala [Alves 2005]; brain [Alves 2005, Durfinova 2009]; brain stem [Alves 2005]; corpus striatum [Alves 2005]; frontal cortex [Alves 2005, Conto 2012]; hippocampus [Alves 2005, Conto 2012]; cerebral cortex [Durfinova 2009]; liver [Durfinova 2009]
pH optimum in Rattus norvegicus: 7.4 (assay at) [Alves 2005]
Temperature optimum in Rattus norvegicus: 37 °C (assay at) [Alves 2005]
Names used in Rattus norvegicus: p-nitrophenylphosphatase [Alves 2005, Conto 2012]; K+-p-nitrophenyl phosphatase [Durfinova 2009]; K+pNPPase [Durfinova 2009]; p-NPPase [Conto 2012]

Protein in Macrobrachium olfersii: studied in [Mendonca 2007]
Natural substrates and products in Macrobrachium olfersii: 4-nitrophenyl phosphate + H2O -> 4-nitrophenol + phosphate [Mendonca 2007]
Substrates and products in Macrobrachium olfersii: the freshwater shrimp Na+/K+-ATPase shows 4-nitrophenyl phosphatase activity [Mendonca 2007]
Metals and ions in Macrobrachium olfersii: K+ (required, stimulates the 4-nitrophenyl phosphatase activity) [Mendonca 2007]; Mg2+ (required, stimulates the 4-nitrophenyl phosphatase activity) [Mendonca 2007]; NH4+ (stimulates 4-nitrophenyl phosphatase activity) [Mendonca 2007]
Inhibitors (-) in Macrobrachium olfersii: ATP (competitive) [Mendonca 2007]; choline chloride (synergistic with ouabain) [Mendonca 2007]; Ethacrynic acid (synergistic with ouabain) [Mendonca 2007]; NaCl (synergistic with ouabain) [Mendonca 2007]; orthovanadate (complete inhibition of 4-nitrophenyl phosphatase activity, synergistic with ouabain) [Mendonca 2007]; Ouabain (80% inhibition of 4-nitrophenyl phosphatase activity, synergistic with other inhibitors, overview) [Mendonca 2007]
Ki in Macrobrachium olfersii: 0.018 mM for ATP (pH 7.5, 25°C) [Mendonca 2007]; 0.305 mM for Ouabain (pH 7.5, 25°C, 21% salinity) [Mendonca 2007]; 0.762 mM for Ouabain (pH 7.5, 25°C, fresh water) [Mendonca 2007]
KM in Macrobrachium olfersii: kinetics in freshwater and 21% salinity, overview [Mendonca 2007]; 1.31 mM for 4-nitrophenyl phosphate (pH 7.5, 25°C, 21% salinity) [Mendonca 2007]; 1.33 mM for K+ (pH 7.5, 25°C, 21% salinity) [Mendonca 2007]; 1.72 mM for 4-nitrophenyl phosphate (pH 7.5, 25°C, fresh water) [Mendonca 2007]; 2.09 mM for Mg2+ (pH 7.5, 25°C, 21% salinity) [Mendonca 2007]; 11.4 mM for NH4+ (pH 7.5, 25°C, 21% salinity) [Mendonca 2007]
Specific activity in Macrobrachium olfersii: 123.6 µmol/min/mg (4-nitrophenyl phosphatase activity) [Mendonca 2007]
Localisation in Macrobrachium olfersii: microsome [Mendonca 2007]; plasma membrane [Mendonca 2007]
Source tissue in Macrobrachium olfersii: gill [Mendonca 2007]
pH optimum in Macrobrachium olfersii: 7.5 (assay at) [Mendonca 2007]
Temperature optimum in Macrobrachium olfersii: 25 °C (assay at) [Mendonca 2007]
Purification in Macrobrachium olfersii: partially by microsome preperation [Mendonca 2007]
Names used in Macrobrachium olfersii: K+-phosphatase [Mendonca 2007]; p-nitrophenylphosphatase [Mendonca 2007]

Protein in Canis lupus familiaris: studied in [Homareda 2005, Gatto 2007]
Natural substrates and products in Canis lupus familiaris: 4-nitrophenyl phosphate + H2O -> 4-nitrophenol + phosphate [Homareda 2005]
Substrates and products in Canis lupus familiaris: the canine Na+/K+-ATPase shows 4-nitrophenyl phosphatase activity [Homareda 2005]; 4-nitrophenyl phosphate + H2O -> 4-nitrophenol + phosphate [Gatto 2007]
Metals and ions in Canis lupus familiaris: KCl (activates the 4-nitrophenyl phosphatase activity of the Na+/K+-ATPase only in presence of NaCl, gradually inhibits ATPase activity of the enzyme) [Homareda 2005]; Mg2+ [Homareda 2005]; NaCl (activates the 4-nitrophenyl phosphatase activity of the Na+/K+-ATPase, increases stimulation by other agents, e.g. KCl, oligomycin, and ATP, stimulation mechanism and kinetics, is also required for ATPase activity of the enzyme) [Homareda 2005]; Ca2+ (activates) [Gatto 2007]; K+ (dependent) [Gatto 2007]; Mg2+ (activity stimulating) [Gatto 2007]; Mn2+ (activates) [Gatto 2007]; Mn2+ (activity stimulating) [Gatto 2007]; neither Ba2+ nor Sr2+ is able to activate pNPPase activity [Gatto 2007]
Activators (+) in Canis lupus familiaris: ATP (activates the 4-nitrophenyl phosphatase activity of the Na+/K+-ATPase only in presence of NaCl, cannot be substituted by nonhydrolyzable ATP analogues for stimulation) [Homareda 2005]; stimulation mechanism and kinetics [Homareda 2005]; oligomycin (activates the 4-nitrophenyl phosphatase activity of the Na+/K+-ATPase only in presence of NaCl) [Homareda 2005]
Inhibitors (-) in Canis lupus familiaris: Ba2+ [Gatto 2007]; ethane diamine (inhibits Mn2+ stimulation of pNPPase (as well as K+ and Mg2+ stimulation)) [Gatto 2007]; Sr2+ [Gatto 2007]
Specific activity in Canis lupus familiaris: 0.002 µmol/min/mg (4-nitrophenyl phosphatase activity of Na+/K+-ATPase in microsomes) [Homareda 2005]
Localisation in Canis lupus familiaris: microsome [Homareda 2005]
Source tissue in Canis lupus familiaris: kidney (medulla) [Homareda 2005]; kidney [Gatto 2007]
pH optimum in Canis lupus familiaris: 6.4-8.4 (assay at pH 6.4, pH 7.4, and at pH 8.4) [Homareda 2005]
pH range in Canis lupus familiaris: 6.4-8.4 [Homareda 2005]
Temperature optimum in Canis lupus familiaris: 23 °C (assay at) [Homareda 2005]
Purification in Canis lupus familiaris: partially by microsome preperation [Homareda 2005]
Names used in Canis lupus familiaris: p-nitrophenylphosphatase [Homareda 2005]; PNPPase [Homareda 2005, Gatto 2007]; para-nitrophenyl phosphatase [Gatto 2007]

Protein in Enterobacter asburiae: studied in [Sato 2016]
Substrates and products in Enterobacter asburiae: 4-nitrophenyl phosphate + H2O -> 4-nitrophenol + phosphate [Sato 2016]; ATP + H2O -> ADP + phosphate [Sato 2016]; diphosphate + H2O -> 2 phosphate [Sato 2016]
Metals and ions in Enterobacter asburiae: Mg2+ (2 mM, 120% of initial activity) [Sato 2016]
Inhibitors (-) in Enterobacter asburiae: arsenate (competitive. 10 mM, 39% residual activity) [Sato 2016]; not inhibitory: EDTA, calcium, copper, cobalt, levamisole, and 4-hydroxymercuribenzoate [Sato 2016]; phosphate (competitive. 10 mM, 58% residual activity) [Sato 2016]; vanadate (10 mM, 63% residual activity) [Sato 2016]
Ki in Enterobacter asburiae: 0.6 mM for arsenate (pH 3.5, 37°C) [Sato 2016]; 1.8 mM for phosphate (pH 3.5, 37°C) [Sato 2016]
KM in Enterobacter asburiae: 0.06 mM for 4-nitrophenyl phosphate (K0.5 value, Hill coefficient 1.2, pH 3.5, 37°C) [Sato 2016]; 0.084 mM for diphosphate (K0.5 value, Hill coefficient 2.3, pH 3.5, 37°C) [Sato 2016]; 0.11 mM for ATP (K0.5 value, Hill coefficient 1.6, pH 3.5, 37°C) [Sato 2016]
Expression in Enterobacter asburiae: up-regulated (expression is induced by presence of phosphate) [Sato 2016]
Localisation in Enterobacter asburiae: membrane [Sato 2016]
pH optimum in Enterobacter asburiae: 3.5 [Sato 2016]

Protein in Escherichia coli: studied in [Bramkamp 2004]
Natural substrates and products in Escherichia coli: 4-nitrophenyl phosphate + H2O -> 4-nitrophenol + phosphate [Bramkamp 2004]
Substrates and products in Escherichia coli: the Kdp-ATPase, i.e. KdpA, the potassium channel part of the KdpFABC complex, of Escherichia coli shows 4-nitrophenyl phosphatase activity [Bramkamp 2004]
Metals and ions in Escherichia coli: Mg2+ (the 4-nitrophenyl phosphatase activity is dependent on Mg2+) [Bramkamp 2004]
Activators (+) in Escherichia coli: ATP (stimulates the 4-nitrophenyl phosphatase activity 3.5fold at concentrations of 0.001-0.030 mM, but inhibits it at concentrations above 0.5 mM, mechanism) [Bramkamp 2004]
Inhibitors (-) in Escherichia coli: ATP (stimulates the 4-nitrophenyl phosphatase activity at concentrations of 0.001-0.030 mM, but inhibits it at concentrations above 0.5 mM, mechanism) [Bramkamp 2004]; Fluorescein isothiocyanate (i.e. FITC, inhibits both the ATPase and 4-nitrophenyl phosphatase activities of the enzyme, fluorescence labeling, inhibition depends on pH) [Bramkamp 2004]; o-vanadate (inhibits the 4-nitrophenyl phosphatase activity) [Bramkamp 2004]
Ki in Escherichia coli: 0.0022 mM for o-vanadate (pH 7.8, 37°C, inhibition of 4-nitrophenyl phosphatase activity) [Bramkamp 2004]; 0.5 mM for ATP (about, pH 7.8, 37°C, inhibition of 4-nitrophenyl phosphatase activity) [Bramkamp 2004]
pH optimum in Escherichia coli: 7.8 (assay at, 4-nitrophenyl phosphatase activity) [Bramkamp 2004]
Temperature optimum in Escherichia coli: 37 °C (assay at, 4-nitrophenyl phosphatase activity) [Bramkamp 2004]
Names used in Escherichia coli: p-nitrophenyl phosphatase [Bramkamp 2004]; pNPP [Bramkamp 2004]

Protein in Geobacillus stearothermophilus: Q8L1N9 [Guo 2014]
Natural substrates and products in Geobacillus stearothermophilus: 4-nitrophenyl phosphate + H2O -> 4-nitrophenol + phosphate [Guo 2014]
Metals and ions in Geobacillus stearothermophilus: Mg2+ (dependent on) [Guo 2014]
Temperature optimum in Geobacillus stearothermophilus: 55 °C [Guo 2014]
Cloning in Geobacillus stearothermophilus: expressed in Escherichia coli M15 cells [Guo 2014]
Names used in Geobacillus stearothermophilus: p-nitrophenylphosphatase [Guo 2014]; TpNPPase [Guo 2014]

Protein in Saccharomyces cerevisiae: studied in [Attias 1973, Attias 1972, Van Vleet 2008]
Substrates and products in Saccharomyces cerevisiae: 4-nitrophenyl phosphate + H2O -> 4-nitrophenol + phosphate [Van Vleet 2008]
Variants in Saccharomyces cerevisiae: mutants deficient in the 4-nitrophenyl phosphatase PHO13 resist growth inhibition on D-xylose [Van Vleet 2008]
Names used in Saccharomyces cerevisiae: para-nitrophenyl phosphatase [Van Vleet 2008]; PHO13 [Van Vleet 2008]; PNPPase [Van Vleet 2008]

Protein in Thermoplasma acidophilum: Ta0845 (Q9HJW8) [Kuznetsova 2005]
Substrates and products in Thermoplasma acidophilum: p-nitrophenyl phosphate + H2O -> p-nitrophenol + phosphate [Kuznetsova 2005]
Stability in Thermoplasma acidophilum: stable [Kuznetsova 2005]
Storage in Thermoplasma acidophilum: 4°C, 5% glycerol, 0.5 M NaCl, pH 7.5, no loss in activity after several months [Kuznetsova 2005]

Protein in Aspergillus niger: NRRL-3, ATCC 9029 [Versaw 1991]
Substrates and products in Aspergillus niger: 4-nitrophenyl phosphate + H2O -> 4-nitrophenol + phosphate [Versaw 1991]
kcat in Aspergillus niger: 108 s-1 for 4-nitrophenyl phosphate (pH 8.0, 30°C) [Versaw 1991]

References:
[Attias 1973] Attias, J.; Durand, H. Further characterization of a specific p-nitrophenylphosphatase from baker's yeast (1973), Biochim. Biophys. Acta, 321, 561-568.
[Attias 1972] Attias, J.; Bonnet, J.L. A specific alkaline p-nitrophenylphosphatase activity from baker's yeast (1972), Biochim. Biophys. Acta, 268, 422-430.
[Versaw 1991] Versaw, W.K.; Bevins, M.A.; Markwell, J. Purification and properties of a 4-nitrophenylphosphatase from Aspergillus niger (1991), Arch. Biochem. Biophys., 287, 85-90.
[Kuznetsova 2005] Kuznetsova, E.; Proudfoot, M.; Sanders, S.A.; Reinking, J.; Savchenko, A.; Arrowsmith, C.H.; Edwards, A.M.; Yakunin, A.F. Enzyme genomics: Application of general enzymatic screens to discover new enzymes (2005), FEMS Microbiol. Rev., 29, 263-279.
[Bramkamp 2004] Bramkamp, M.; Gassel, M.; Altendorf, K. FITC binding site and p-nitrophenyl phosphatase activity of the Kdp-ATPase of Escherichia coli (2004), Biochemistry, 43, 4559-4567.
[Alves 2005] Alves, R.; Barbosa de Carvalho, J.G.; Benedito, M.A. High and low rearing subgroups of rats selected in the open field differ in the activity of K+-stimulated p-nitrophenylphosphatase in the hippocampus (2005), Brain Res., 1058, 178-182.
[Mendonca 2007] Mendonca, N.N.; Masui, D.C.; McNamara, J.C.; Leone, F.A.; Furriel, R.P. Long-term exposure of the freshwater shrimp Macrobrachium olfersii to elevated salinity: effects on gill (Na+,K+)-ATPase alpha-subunit expression and K+-phosphatase activity (2007), Comp. Biochem. Physiol. A, 146, 534-543.
[Homareda 2005] Homareda, H.; Ushimaru, M. Stimulation of p-nitrophenylphosphatase activity of Na+/K+-ATPase by NaCl with oligomycin or ATP (2005), FEBS J., 272, 673-684.
[Gatto 2007] Gatto, C.; Arnett, K.L.; Milanick, M.A. Divalent cation interactions with Na,K-ATPase cytoplasmic cation sites: implications for the para-nitrophenyl phosphatase reaction mechanism (2007), J. Membr. Biol., 216, 49-59.
[Durfinova 2009] Durfinova, M.; Brechtlova, M.; Liska, B.; Baroskova, Z. K(+)-p-nitrophenylphosphatase activity in rat brain and liver (2009), Physiol. Res., 58, 121-126.
[Van Vleet 2008] Van Vleet, J.H.; Jeffries, T.W.; Olsson, L. Deleting the para-nitrophenyl phosphatase (pNPPase), PHO13, in recombinant Saccharomyces cerevisiae improves growth and ethanol production on D-xylose (2008), Metab. Eng., 10, 360-369.
[Conto 2012] Conto, M.B.; Venditti, M.A. In vitro studies of the influence of glutamatergic agonists on the Na+,K+-ATPase and K+-p-nitrophenylphosphatase activities in the hippocampus and frontal cortex of rats (2012), J. Negat. Results Biomed., 11, 12.
[Guo 2014] Guo, Z.; Wang, F.; Shen, T.; Huang, J.; Wang, Y.; Ji, C. Crystal structure of thermostable p-nitrophenylphosphatase from Bacillus stearothermophilus (Bs-TpNPPase) (2014), Protein Pept. Lett., 21, 483-489.
[Sato 2016] Sato, V.S.; Galdiano Junior, R.F.; Rodrigues, G.R.; Lemos, E.G.; Pizauro Junior, J.M. Kinetic characterization of a novel acid ectophosphatase from Enterobacter asburiae (2016), J. Microbiol., 54, 106-113 .